Reaction: 1-Phosphatidyl-1D-myo-inositol 4-phosphate (Homo sapiens) + H2O = 1D-myo-inositol 1,4-bisphosphate + Diacylglycerol (homo sapiens)
Not balanced or not checked.
Compounds:
- 1-Phosphatidyl-1D-myo-inositol 4-phosphate (Homo sapiens) (MNXM1103886; biggM:pail4p_hs), C11H15O16P2*2, charge -3, SMILES [*]C(=O)OC[C@H](COP(=O)([O-])O[C@H]1[C@H](O)[C@@H](O)[C@H](OP(=O)([O-])[O-])[C@@H](O)[C@H]1O)OC([*])=O
- H2O (WATER; mnx:WATER), H2O, charge 0, SMILES [H]O[H]
- 1D-myo-inositol 1,4-bisphosphate (MNXM1103941; chebi:58282), C6H10O12P2, charge -4, SMILES O=P([O-])([O-])O[C@H]1[C@H](O)[C@@H](O)[C@H](OP(=O)([O-])[O-])[C@@H](O)[C@H]1O
- Diacylglycerol (homo sapiens) (MNXM738565; biggM:dag_hs), C47H68O5, charge 0, SMILES CCC=CC/C=C\C/C=C\C/C=C\C/C=C\CC=CCCC(=O)OC[C@H](CO)OC(=O)CC/C=C\C/C=C\C/C=C\C/C=C\C/C=C\C/C=C\CC

The same reaction in each source database:
- BiGG: H+ + Diacylglycerol (homo sapiens) + 1D-myo-Inositol 1,4-bisphosphate = H2O H2O + 1-Phosphatidyl-1D-myo-inositol 4-phosphate (Homo sapiens)

Names: Phosphatidylinositol 4-phosphate phospholipase C; Phosphatidylinositol 4-phosphate phospholipase C, nucleus

Source identifiers: BiGG PI4PLC, BiGG PI4PLCn
MetaNetX MNXR102790
